KSHV macrophage inflammatory protein 2
KEGG ortholog K21657
Symbol: K4

[Pathways]
* Viral protein interaction with cytokine and cytokine receptor (map04061)
* Kaposi sarcoma-associated herpesvirus infection (map05167)
* Viral carcinogenesis (map05203)

[Networks]
* Kaposi sarcoma-associated herpesvirus (KSHV) (nt06164)
* Chemokine signaling (nt06533)
* KSHV vCCL2 to CCR signaling pathway (N00212)
* KSHV vCCL1/2/3 to CCR signaling pathway (N00462)

[Functional classification]
* KEGG Orthology (KO) > Brite Hierarchies > Viral protein families > Viral proteins
* Viral proteins > dsDNA viruses > Kaposi's sarcoma-associated herpesvirus (Human herpesvirus 8)
* Viral network perturbations [br03223.html] > Cytokine-cytokine receptor interaction

[References]
* Luttichau HR et al. Kaposi sarcoma-associated herpes virus targets the lymphotactin receptor with both a broad spectrum antagonist vCCL2 and a highly selective and potent agonist vCCL3. J Biol Chem 282:17794-805 (2007) doi:10.1074/jbc.M702001200
